malbrancheamide biosynthesis

Organisms with evidence: Streptomyces lasalocidi, Streptomyces sp. SNA15896
Source: MetaCyc
The source copy stores no step order; order and directions below are inferred from shared metabolites.

Identifier: PWY-8345
Pathway class: Indole Alkaloid Biosynthesis
Expected taxonomic range: Fungi

Steps:
1. a holo-[L-tryptophyl-carrier protein] + L-tryptophan + ATP => an L-tryptophyl-[L-tryptophyl-carrier protein] + AMP + diphosphate (EC 6.2.1.73; RXN-17146)
   enzyme: L-tryptophan--[tryptophanyl-carrier protein] ligase [Streptomyces lasaliensis], encoded by ecm13 (Q0X0B2)
   enzyme: L-tryptophan--[tryptophanyl-carrier protein] ligase [Streptomyces sp. SNA15896], encoded by swb11 (D2KTY0)
   follows step 3
2. L-proline + a holo-[L-prolyl-carrier protein] + ATP => an L-prolyl-[peptidyl-carrier protein] + AMP + diphosphate (EC 6.2.1.53; RXN-19068)
   enzyme: L-proline-[L-prolyl-carrier protein] ligase, gene not recorded
   follows step 3
3. an L-prolyl-[peptidyl-carrier protein] + an L-tryptophyl-[L-tryptophyl-carrier protein] + NADPH => (S)-3-(indol-3-ylmethyl)-6,7,8,8a-tetrahydropyrrolo[1,2-a]pyrazin-1-one + a holo-[L-prolyl-carrier protein] + a holo-[L-tryptophyl-carrier protein] + H2O + NADP+ + H+ (RXN-22947)
   enzyme: nonribosomal peptide synthase MalG, gene not recorded
   follows step 1
4. (S)-3-(indol-3-ylmethyl)-6,7,8,8a-tetrahydropyrrolo[1,2-a]pyrazin-1-one + prenyl diphosphate => (S)-3-{[2-(1,1-dimethylallyl)-indol-3-yl]methyl}-6,7,8,8a-tetrahydropyrrolo[1,2-a]pyrazin-1-one + diphosphate (EC 2.5.1.106; RXN-22948)
   enzyme: malbrancheamide prenyltransferase, gene not recorded
5. (S)-3-{[2-(1,1-dimethylallyl)-indol-3-yl]methyl}-6,7,8,8a-tetrahydropyrrolo[1,2-a]pyrazin-1-one + an oxidized unknown electron carrier => 1-hydroxy-3-{[2-(1,1-dimethylallyl)-indol-3-yl]methyl}-6H,7H,8H-5lambda5-pyrrolo[1,2-a]pyrazine + a reduced unknown electron carrier (RXN-22950; spontaneous)
6. 1-hydroxy-3-{[2-(1,1-dimethylallyl)-indol-3-yl]methyl}-6H,7H,8H-5lambda5-pyrrolo[1,2-a]pyrazine + NADPH + 2 H+ => 1-hydroxy-3-{[2-(1,1-dimethylallyl)-indol-3-yl]methyl}-4H,6H,7H,8H-pyrrolo[1,2-a]pyrazine + NADP+ (RXN-22949)
   enzyme: 1-hydroxy-3-{[2-(1,1-dimethylallyl)-indol-3-yl]methyl}-6H,7H,8H-5lambda5-pyrrolo[1,2-a]pyrazine reductase, gene not recorded
7. 1-hydroxy-3-{[2-(1,1-dimethylallyl)-indol-3-yl]methyl}-4H,6H,7H,8H-pyrrolo[1,2-a]pyrazine => (+)-premalbrancheamide + H+ (RXN-22951)
   enzyme: Diels-Alder cyclase, gene not recorded
8. chloride + (+)-premalbrancheamide + FADH2 + oxygen => (+)-isomalbrancheamide B + FAD + 2 H2O (EC 1.14.19.-; RXN-22946)
   enzyme: malbrancheamide halogenase (isomalbrancheamide B-forming), gene not recorded
9. chloride + (+)-isomalbrancheamide B + FADH2 + oxygen => (+)-malbrancheamide + FAD + 2 H2O (EC 1.14.19.-; RXN-22945)
   enzyme: isomalbrancheamide B halogenase, gene not recorded
10. chloride + (+)-premalbrancheamide + FADH2 + oxygen => (+)-malbrancheamide B + FAD + 2 H2O (EC 1.14.19.-; RXN-22943)
   enzyme: malbrancheamide halogenase (malbrancheamide B-forming), gene not recorded
   follows step 7
11. chloride + (+)-malbrancheamide B + FADH2 + oxygen => (+)-malbrancheamide + FAD + 2 H2O (EC 1.14.19.-; RXN-22944)
   enzyme: malbrancheamide B halogenase, gene not recorded

Genes (2): ecm13, swb11
